MetaCyc pathway: dhurrin biosynthesis

14 reactions in ModelSEED biochemistry, ordered through shared intermediates.

1. rxn00523 | L-tyrosine,NADPH:oxygen oxidoreductase (N-hydroxylating) | NADPH + O2 + L-Tyrosine => H2O + NADP + N-Hydroxy-L-tyrosine | EC 1.14.13.41
2. rxn03082 | N-hydroxy-L-tyrosine,NADPH:oxygen oxidoreductase (N-hydroxylating) | NADPH + O2 + H+ + N-Hydroxy-L-tyrosine => H2O + NADP + N,N-Dihydroxy-L-tyrosine | EC 1.14.13.41
3. rxn04971 | R07190 | H+ + N,N-Dihydroxy-L-tyrosine => H2O + CO2 + (Z)-4-Hydroxyphenylacetaldehyde-oxime | EC 1.14.13.41
4. rxn02998 | R04306 | NADPH + O2 + H+ + (Z)-4-Hydroxyphenylacetaldehyde-oxime => 2 H2O + NADP + 4-Hydroxymandelonitrile
5. rxn46704 | CYP79A1 | O2 + L-Tyrosine + Reduced flavin <=> H2O + 2 H+ + N-Hydroxy-L-tyrosine + Flavin
6. rxn45438 | CYP79A1 | O2 + N-Hydroxy-L-tyrosine + Reduced flavin <=> H2O + H+ + N,N-Dihydroxy-L-tyrosine + Flavin
7. rxn46615 | CYP79A1 | H+ + N,N-Dihydroxy-L-tyrosine => H2O + CO2 + (E)-4-Hydroxyphenylacetaldehyde-oxime
8. rxn45684 | unnamed reaction | (E)-4-Hydroxyphenylacetaldehyde-oxime <=> (Z)-4-Hydroxyphenylacetaldehyde-oxime | dG'0 0.0 +/- 0.0 kcal/mol (eQuilibrator)
9. rxn22651 | RXN-12240.e | (Z)-4-Hydroxyphenylacetaldehyde-oxime => H2O + 4-Hydroxybenzyl cyanide
10. rxn01954 | R02708 | NADPH + O2 + H+ + 4-Hydroxybenzyl cyanide => H2O + NADP + 4-Hydroxymandelonitrile | EC 1.14.13.42
11. rxn02991 | UDPglucose:(S)-4-hydroxymandelonitrile beta-D-glucosyltransferase | UDP-glucose + (S)-4-Hydroxymandelonitrile <=> UDP + H+ + Dhurrin | EC 2.4.1.85; dG'0 -2.0 +/- 0.6 kcal/mol (eQuilibrator)
12. rxn24291 | uridine diphosphoglucose:aldehyde cyanohydrin beta-glucosyltransferase | (S)-4-Hydroxymandelonitrile + UDP-GLUCOSE <=> UDP + H+ + Dhurrin | EC 2.4.1.85; dG'0 -2.6 +/- 0.5 kcal/mol (eQuilibrator)
13. rxn17081 | 4-hydroxyphenylacetonitrile hydroxylase | NADPH + O2 + H+ + 4-Hydroxybenzyl cyanide => H2O + NADP + (S)-4-Hydroxymandelonitrile
14. rxn43817 | 4-hydroxyphenylacetonitrile hydroxylase | O2 + 4-Hydroxybenzyl cyanide + Reduced flavin <=> H2O + H+ + (S)-4-Hydroxymandelonitrile + Flavin

Classes: Cyanogenic Glucoside Biosynthesis; Nitrogen-Containing Glucoside Biosynthesis; Nitrogen-Containing Secondary Compound Biosynthesis; Secondary Metabolite Biosynthesis